EC 2.7.11.1: non-specific serine/threonine protein kinase (BRENDA) (part 22 of 28)

Protein in Schizosaccharomyces pombe: ksg1 (Q12701) [Boeckmann 2003]; orb6 (O13310) [Verde 1998]; sck1 (P50530) [Jin 1995]; fin1 (O13839), ark1 (O59790), cki3 (O74135), ssp2 (O74536), bub1 (O94751), cdr1 (P07334), ran1 (P08092), chk1 (P34208), dsk1 (P36616), cek1 (P38938), cka1 (P40231), cki1 (P40233), cki2 (P40234), hhp1 (P40235), hhp2 (P40236), ssp1 (P50526), shk1 (P50527), hsk1 (P50582), cdr2 (P87050), prp4 (Q07538), cds1 (Q09170), shk2 (Q10056), mek1 (Q10292), spo4 (Q9UQY9) (cka1 (P40231): alpha-chain) [Wood 2002]; ark1 (O59790) [Petersen 2001]; ssp1 (P50526) [Matsusaka 1995]; cdr1 (P07334) [Feilotter 1991, Russell 1987]; kin1 (P22987) [Levin 1990]; chk1 (P34208) [Osaka 1997, Furnari 1997, Al-Khodairy 1994, Walworth 1993]; cdr2 (P87050) [Kanoh 1998, Breeding 1998]; cds1 (Q09170) [Murakami 1995a]; cki3 (O74135) [Kitamura 1998, Koyano 2015b]; cki1 (P40233), cki2 (P40234) [Wang 1994]; cki1 (P40233) [Xu 1995]; hhp1 (P40235), hhp2 (P40236) [Dhillon 1994, Kearney 1994]; cka1 (P40231) (alpha-chain) [Roussou 1994, Snell 1994]; shk1 (P50527) [Marcus 1995, Ottilie 1995]; shk2 (Q10056) [Yang 1998]; dsk1 (P36616) [Takeuchi 1993]; prp4 (Q07538) [Alahari 1993]; cek1 (P38938) [Samejima 1994]; ran1 (P08092) [McLeod 1986]; bub1 (O94751) [Bernard 1998]; hsk1 (P50582) [Masai 1995]; spo4 (Q9UQY9) [Nakamura 2002]; studied in [Koyano 2015a]; cka1 (P40231) [Nakazawa 2019]
Natural substrates and products in Schizosaccharomyces pombe: ATP + histone H3 -> ? (Ark1 phosphorylates Ser10 of histone H3 in vivo) [Petersen 2001]; associates with mitotic structures in a stage dependent manner and is required for chromosome segregation [Petersen 2001]; required for alteration of growth polarity and actin localization [Matsusaka 1995]; required to give a normal cell cycle response to nitrogen starvation [Feilotter 1991]; nim1+ is a negative regulator of the wee1+ mitotic inhibitor, another protein kinase homolog. The combined mitotic induction activities of nim1+ and cdc25+ counteract the wee1+ mitotic inhibitor in a regulatory network that appears also to involve the cdc2+ protein kinase, which is required for mitosis [Russell 1987]; important for growth polarity [Levin 1990]; enzyme mediates checkpoint pathway [Osaka 1997]; Cdc25 mitotic inducer is targeted by chk1 DNA damage checkpoint kinase [Furnari 1997]; chk1 protein kinase links the rad checkpoint pathway to cdc2 [Walworth 1993]; kinase Cdr2 regulates the onset of mitosis in fission yeast [Kanoh 1998]; the enzyme is a regulator of G2/M progression and cytokinesis [Breeding 1998]; the enzyme is a key component of the DNA replication-monitoring S/G2 checkpoint system. Its primary role is to monitor DNA synthesis by interacting with DNA polymerase alpha and send a signal to block the onset of mitosis while DNA synthesis is in progress [Murakami 1995a]; ATP + a protein -> ADP + a phosphoprotein (gene disruption reveals that cki3+ is dispensable for cell viability, and cells lacking functional cki3+ exhibit no characteristic phenotype) [Kitamura 1998]; ATP + a protein -> ADP + a phosphoprotein (not essential for cell viability) [Wang 1994]; ATP + a protein -> ADP + a phosphoprotein (Cki2, may contribute to the regulation of cell morphology) [Wang 1994]; ATP + a protein -> ADP + a phosphoprotein (enzyme is involved in the regulation of DNA repair) [Dhillon 1994]; key regulatory enzyme involved in many cellular processes, including the control of growth and cell division [Roussou 1994]; plays a role in the translation of cell polarity into polarized growth, but not in the establishment of polarity itself [Snell 1994]; ATP + protein -> ADP + phosphoprotein (Pak1 protein is likely to be an effector for Cdc42p or a related GTPase, Pak1p may be involved in the maintenance of cell polarity and in mating) [Ottilie 1995]; ATP + SR protein -> ADP + ? (dsk1 protein may play an important role in mitotic control by altering cellular location, degree of phosphorylation and kinase activity) [Takeuchi 1993]
Natural substrates and products in Schizosaccharomyces pombe: ATP + SR protein -> ADP + ? (enzyme may play a role in mitosis) [Takeuchi 1993]; ATP + SR protein -> ADP + ? (enzyme is essential for growth) [Alahari 1993]; the cek1+ gene is not an essential gene. Protein phosphorylation by cek1 may facilitate the progression of anaphase through direct or indirect interaction with the cut8 protein [Samejima 1994]; ATP + a protein -> ADP + a phosphoprotein (the enzyme is a negative regulator of both sexual conjugation and meiosis) [McLeod 1986]; ATP + a protein -> ADP + a phosphoprotein (the enzyme is essential for the fission yeast spindle checkpoint response to spindle damage and to defects in centromere function. Activation of the checkpoint results in the recruitment of Bub1 to centromeres and a delay in the completion of mitosis. Bub1 also has a crucial role in normal, unperturbed mitoses. Loss of bub1 function causes chromosomes to lag on the anaphase spindle and an increased frequency of chromosome loss. bub1(+)function is essential to maintain correct ploidy through mitosis) [Bernard 1998]; ATP + a protein -> ADP + a phosphoprotein (the enzyme is required for inhibition of mitosis until completion of S phase, it may also be involved in proper execution of mitosis) [Masai 1995]; ATP + a protein -> ADP + a phosphoprotein (the enzyme is dispensable for mitotic growth and premeiotic DNA replication, its primary role is in meiosis) [Nakamura 2002]; ATP + Tea1 protein -> ADP + phosphorylated Tea1 protein [Koyano 2015a]; ATP + Tea1 -> ADP + phospho-Tea1 [Koyano 2015b]; ATP + topoisomerase II -> ADP + phosphorylated topoisomerase II [Nakazawa 2019]
Substrates and products in Schizosaccharomyces pombe: ATP + a protein -> ADP + a phosphoprotein [Wood 2002, McLeod 1986]; ATP + histone H3 -> ADP + phosphorylated histone (Ark1 phosphorylates Ser10 of histone H3 in vivo) [Petersen 2001]; casein + ATP -> phosphorylated casein + ADP [Roussou 1994, Snell 1994]; ATP + myelin basic protein -> ADP + phosphorylated myelin basic protein [Takeuchi 1993]; ATP + protein -> ADP + phosphoprotein (autophosphorylation) [Takeuchi 1993]; ATP + protein -> ADP + phosphoprotein (phosphotyrosine as well as phosphoserine/threonine are found in autophosphorylation) [Takeuchi 1993]; ATP + Tea1 -> ADP + phospho-Tea1 (polarity factor Tea1, Cki3-mediated phosphorylation of protein Tea1 at five serine residues, including S502, S503, S553, S556, and S476, overview) [Koyano 2015b]; ATP + topoisomerase II -> ADP + phosphorylated topoisomerase II (Ser1363 and Ser1364 in topoisomerase II are targeted by Cka1/CKII kinase) [Nakazawa 2019]
Cofactors in Schizosaccharomyces pombe: ATP [Koyano 2015b]
Function in Schizosaccharomyces pombe: physiological function (casein kinase 1gamma acts as a molecular switch for cell polarization through phosphorylation of the polarity factor Tea1) [Koyano 2015a]; evolution (conserved casein kinase 1 (CK1) comprises a large protein family, consisting of four isoforms (alpha, gamma, delta and epsilon) that serve a wide range of cellular functions as key signaling molecules) [Koyano 2015b]; malfunction (cki3DELTA mutant cells become hypersensitive to Calcofluor White, indicating that NETO execution at a proper cell cycle stage is important for the maintenance of cell integrity, although the involvement of Cki3 in cell integrity independent of NETO regulation is also possible. Cells containing a kinase-dead version of Cki3 (Cki3KD) or membrane localization-defective Cki3SS mutant also displays a similar faster mobility of Tea1) [Koyano 2015b]; physiological function (Schizosaccharomyces pombe undergoes growth polarity transition from monopolar to bipolar during G2 phase, designated NETO (New End Take Off). NETO onset involves two prerequisites, the completion of DNA replication and attainment of a certain cell size. Casein kinase 1gamma, Cki3, acts as a molecular switch for cell polarization through phosphorylation of the polarity factor Tea1 in fission yeast. Cki3 kinase activity is required for the delay in NETO onset downstream of Cds1/CHK2 and calcineurin when S-phase is blocked. Cki3 is a critical determinant of NETO onset. Phosphomimetic Tea1 mutants show compromised binding to Tea4 and NETO defects, indicating that these serine residues are critical for protein-protein interaction and NETO onset. Cki3 ensured the proper timing of NETO during the cell cycle, which is necessary for a temporal coupling between polarized growth and cell wall organization. Tea1is negatively regulated by Cki3-mediated phosphorylation, mechanism, overview. Induced entrapment of Tea1 by enzyme Cki3 results in constitutive hyperphosphorylation of Tea1 with monopolar growth. Tea1 forms a stable complex with Tea4, but dissociates from hyperphosphorylated Tea1. Tea4 becomes delocalized from the cell tips in the absence of Tea1) [Koyano 2015b]; drug target (possible benefits of applying CKII inhibitors in combination with topo II catalytic inhibitors for effective prevention of mitotic chromosome segregation in tumor cells) [Nakazawa 2019]; evolution (CKII-mediated phosphorylation of the topo II C-terminal domain appears to be evolutionarily conserved, including in humans) [Nakazawa 2019]
Function in Schizosaccharomyces pombe: metabolism (attenuation of CKII-controlled topoisomerase II phosphorylation along with catalytic topo II inhibition may promote anticancer effects) [Nakazawa 2019]
Localisation in Schizosaccharomyces pombe: spindle (throughout G2 Ark1 is concentrated in one to three nuclear foci that are not associated with the spindle pole body/centromere complex. Following commitment to mitosis Ark1 associated with chromatin and is particularly concentrated at several sites including kinetochores/centromeres. Kinetochore/centromere association diminishes during anaphase A, after which it is distributed along the spindle. The protein becomes restricted to a small central zone that transiently enlarges as the spindle extends) [Petersen 2001]; cytoplasm [Matsusaka 1995, Wang 1994]; cytoplasm (in G2-arrested cells, dsk1 locates in the cytoplasm) [Takeuchi 1993]; localization pattern of dsk1 protein strikingly alters depending on cell cycle stages [Takeuchi 1993]; nucleus (in mitotically arrested cells, nuclear stain is intense, in wild-type cells, nuclear stain is seen only in mitotic cells) [Takeuchi 1993]; centromere (mitotic, activation of the checkpoint results in the recruitment of Bub1 to centromeres, Bub1 is recruited to kinetochores during the early stages of mitosis. A pool of Bub1 remains centromere-associated at metaphase and even until telophase) [Bernard 1998]; kinetochore (activation of the checkpoint results in the recruitment of Bub1 to centromeres, Bub1 is recruited to kinetochores during the early stages of mitosis. A pool of Bub1 remains centromere-associated at metaphase and even until telophase) [Bernard 1998]; nucleus (the enzyme is preferentially present in) [Nakamura 2002]; plasma membrane [Koyano 2015b]
Post-translational modification in Schizosaccharomyces pombe: phosphoprotein (key mode of Cdc2-cyclin B regulation is the inhibitory phosphorylation of Cdc2 on Tyr15) [Kanoh 1998]; phosphoprotein (autophosphorylation) [Takeuchi 1993]; phosphoprotein (phosphoserine is the major phosphorylated amino acid) [Takeuchi 1993]
Variants in Schizosaccharomyces pombe: a mutant cki3 gene in which a highly conserved lysine residue in the kinase subdomain II is substituted to arginine, loses the ability to recover the growth defect in the srs1 mutant, indicating that catalytic activity is necessary for suppression. Gene disruption reveals that cki3+ is dispensable for cell viability, and cells lacking functional cki3+ exhibit no characteristic phenotype [Kitamura 1998]
Subunits in Schizosaccharomyces pombe: the beta-subunit Ckb1 is a positive regulator of the enzyme activity, it plays a role in mediating the interaction of casein kinase II with downstream targets and/or with additional regulators [Roussou 1994]; x * 52000, calculation from nucleotide sequence [McLeod 1986]; x * 58370, calculation from nucleotide sequence [Masai 1995]
Molecular weight in Schizosaccharomyces pombe: 52000 Da (x * 52000, calculation from nucleotide sequence) [McLeod 1986]; 58370 Da (x * 58370, calculation from nucleotide sequence) [Masai 1995]
Cloning in Schizosaccharomyces pombe: catalytic alpha-subunit and beta-subunit [Roussou 1994]; recombinant expression of GFP-tagged enzyme in Cki3DELTA cells [Koyano 2015b]
Names used in Schizosaccharomyces pombe: serine/threonine-protein kinase orb6 [Verde 1998]; serine/threonine-protein kinase sck1 [Jin 1995]; casein kinase I homolog cki1 [Wood 2002, Wang 1994, Xu 1995]; casein kinase I homolog cki3 [Wood 2002, Kitamura 1998]; casein kinase I homolog hhp1 [Wood 2002, Dhillon 1994, Kearney 1994]; casein kinase I homolog hhp2 [Wood 2002, Dhillon 1994, Kearney 1994]; cell cycle protein kinase hsk1 [Wood 2002, Masai 1995]; cell cycle protein kinase spo4 [Wood 2002, Nakamura 2002]; checkpoint serine/threonine-protein kinase bub1 [Wood 2002, Bernard 1998]; G2-specific protein kinase fin1 [Wood 2002]; meiosis-specific serine/threonine-protein kinase MEK1 [Wood 2002]; mitosis inducer protein kinase cdr1 [Wood 2002, Feilotter 1991, Russell 1987]; mitosis inducer protein kinase cdr2 [Wood 2002, Kanoh 1998, Breeding 1998]; negative regulator of sexual conjugation and meiosis [Wood 2002, McLeod 1986]; protein kinase cds1 [Wood 2002, Murakami 1995a]; protein kinase cek1 [Wood 2002, Samejima 1994]; protein kinase dsk1 [Wood 2002, Takeuchi 1993]; serine/threonine-protein kinase Chk1 [Wood 2002, Osaka 1997, Furnari 1997, Al-Khodairy 1994, Walworth 1993]; serine/threonine-protein kinase pak1/shk1 [Wood 2002, Marcus 1995, Ottilie 1995]; serine/threonine-protein kinase prp4 [Wood 2002, Alahari 1993]; serine/threonine-protein kinase shk2 [Wood 2002, Yang 1998]; serine/threonine-protein kinase ssp1 [Wood 2002, Matsusaka 1995]; SNF1-like protein kinase [Wood 2002]; serine/threonine-protein kinase ark1 [Petersen 2001]; mitotic control element nim1+ [Russell 1987]; protein kinase KIN1 [Levin 1990]; casein kinase II [Roussou 1994, Snell 1994, Nakazawa 2019]; Pak1 protein [Ottilie 1995]; casein kinase 1gamma [Koyano 2015a, Koyano 2015b]; Cki3 [Koyano 2015a, Koyano 2015b]; CK1gamma [Koyano 2015b]; CKII kinase [Nakazawa 2019]

Protein in Saccharolobus solfataricus: studied in [Lower 2002, Lower 2000, Bischoff 1999]; orf sso2387 [Lower 2003]; ORF sso0469 encodes PK3 [Lower 2004]; SSO0433 (Q97ZY9) [Haile 2011]
Natural substrates and products in Saccharolobus solfataricus: ATP + a protein -> ADP + a phosphoprotein [Lower 2002, Lower 2003, Lower 2004]
Substrates and products in Saccharolobus solfataricus: the enzyme performs autophosphorylation in vitro [Lower 2002]; ATP + a protein -> ADP + a phosphoprotein (PK2 phosphorylate itself as well as several exogenous proteins, including mixed histones, casein, bovine serum albumin, and reduced carboxyamidomethylated and maleylated lysozyme, on serine residues, overview, autophosphorylation of rSsoPK2 can be uncoupled from the phosphorylation of exogenous proteins by manipulation of the temperature or mutagenic alteration of the enzyme, autophosphorylation is detected only at temperatures above 60°C, whereas phosphorylation of exogenous proteins is detectable at 37°C) [Lower 2003]; ATP + bovine serum albumin -> ADP + phosphorylated bovine serum albumin [Lower 2003, Lower 2004]; ATP + casein -> ADP + phosphocasein [Lower 2003, Lower 2004]; ATP + histone -> ADP + phosphorylated histone [Lower 2003]; ATP + lysozyme -> ADP + phopshorylated lysozyme (reduced carboxyamidomethylated and maleylated lysozyme) [Lower 2003]; ATP + a protein -> ADP + a phosphoprotein (phosphorylation of exogenous substrates takes place on serine and, occasionally, threonine, but the enzyme displays a strong preference for threonine as the phospho-acceptor amino acid residue, overview, no activity with GTP except for the autophosphorylation reaction in vitro which functions with GTP and also GDP) [Lower 2004]; ATP + myelin basic protein -> ADP + phosphorylated myelin basic protein [Lower 2004]; ADP + casein -> AMP + phosphorylated casein (phosphorylated on threonine residues) [Lower 2000]; ATP + casein -> ADP + phosphorylated casein (phosphorylated on threonine residues) [Lower 2000]; ATP + histone H4 -> ADP + phosphorylated histone H4 (phosphorylated on threonine and on serine residues) [Lower 2000]; ATP + KKRAARASSNVFA -> ADP + ? (phosphorylation of the peptide is undetectable at 25°C. Phosphorylation takes place at measurable rates if the assay temperature is raised to 65°C or if poly(Glu4:Tyr) is included in the assay mixture) [Lower 2000]; ATP + KKRAARATSNVFA -> ADP + KKRAARApTSNVFA [Lower 2000]; ATP + reduced carboxyamidomethylated and maleylated lysozyme -> ADP + phosphorylated reduced carboxyamidomethylated and maleylated lysozyme (phosphorylated on threonine residues) [Lower 2000]; GDP + casein -> GMP + phosphorylated casein (phosphorylated on threonine residues) [Lower 2000]; GTP + casein -> GDP + phosphorylated casein (phosphorylated on threonine residues) [Lower 2000]; neither of the pyrimidine nucleotide triphosphates tested, CTP and UTP, serves as substrates and neither does AMP, GMP, or pyrophosphate [Lower 2000]
Substrates and products in Saccharolobus solfataricus: ATP + partially dephosphorylated casein -> ADP + ? [Bischoff 1999]; GTP + partially dephosphorylated casein -> GDP + ? (the enzyme catalyzes the transfer of phosphate from GTP at approximately two-thirds the rate observed with ATP) [Bischoff 1999]; ATP + a protein -> ADP + a phosphoprotein (protein kinase activity, with a noticeable preference for phosphorylating proteins of acidic character. No activity with basic proteins such as histones or myelin basic protein. The protein kinase also can phosphorylate itself on serine and threonine residues. No autophosphorylation of the protein kinase can be detected prior to addition of exogenous substrate proteins. Thr-151 is a site of autophosphorylation, and that autophosphorylation of this residue enhances the catalytic efficiency of the enzyme) [Haile 2011]; ATP + casein -> ADP + phopshorylated cysein [Haile 2011]; ATP + reduced carboxymethylated lysozyme -> ADP + phopshorylated reduced carboxymethylated lysozyme [Haile 2011]
Cofactors in Saccharolobus solfataricus: ATP [Lower 2002, Lower 2003, Lower 2004]; no activity with GTP [Lower 2004]
Metals and ions in Saccharolobus solfataricus: Ca2+ (can only poorly substitute for Mn2+) [Lower 2003]; Mg2+ (less effective than Mn2+) [Lower 2003, Lower 2004]; Mn2+ (preferred metal ion cofactor, especially for the autophosphorylation reaction) [Lower 2003]; Ni2+ (can only poorly substitute for Mn2+) [Lower 2003]; Zn2+ (can only partially substitute for Mn2+) [Lower 2003]; Mn2+ (preferred metal ion cofactor) [Lower 2004]; Mg2+ (potential divalent metal ion cofactors Mn2+ and Mg2+) [Lower 2000]; Mn2+ (potential divalent metal ion cofactors Mn2+ and Mg2+) [Lower 2000]; Mg2+ (activity requires the presence of a divalent metal ion cofactor. Mn2+ is most effective at supporting protein kinase activity. Mg2+ is moderately effective, while Ca2+, Ni2+, and Zn2+ are ineffective as cofactors) [Haile 2011]; Mn2+ (activity requires the presence of a divalent metal ion cofactor. Mn2+ is most effective at supporting protein kinase activity. Mg2+ is moderately effective, while Ca2+, Ni2+, and Zn2+ are ineffective as cofactors) [Haile 2011]
Activators (+) in Saccharolobus solfataricus: 5'-AMP (activity is increased several-fold upon preincubation with millimolar concentrations of 5'-AMP. Activation is enhanced by the presence of ATP) [Haile 2011]; ADPribose (activity is increased several-fold upon preincubation with submicromolar concentrations of ADPribose. Activation is enhanced by the presence of ATP. ADP-ribose acts by evoking a conformational transition in the enzyme. Other mono- and di-nucleotides are ineffective) [Haile 2011]
Inhibitors (-) in Saccharolobus solfataricus: EDTA [Lower 2003]; tamoxifen [Lower 2003, Lower 2004]; 1-(5-chloronaphthalene-1-sulfonyl)-1H-hexahydro-1,4-diazepine (i.e. ML-9, 0.5-1.0 mM, 50% inhibition) [Lower 2000]; 1-(5-isoquinolinylsulfonyl)-2-methylpiperazine (i.e. H-7) [Lower 2000]; genistein [Lower 2000]
IC50 in Saccharolobus solfataricus: 0.5 mM for tamoxifen (pH 6.5, 35°C, recombinant enzyme) [Lower 2004]
KM in Saccharolobus solfataricus: 0.00074 mM for ATP (pH 6.5, 25°C) [Lower 2000]; 0.013 mM for KKRAARATSNVFA (pH 6.5, 25°C, presence of poly(Glu4:Tyr)) [Lower 2000]; 0.0157 mM for ATP (pH 6.5, 65°C) [Lower 2000]; 0.02 mM for KKRAARASSNVFA (pH 6.5, 65°C) [Lower 2000]; 0.03 mM for KKRAARATSNVFA (pH 6.5, 25°C) [Lower 2000]; 0.045 mM for KKRAARATSNVFA (pH 6.5, 65°C) [Lower 2000]
Specific activity in Saccharolobus solfataricus: substrate specificity of the recombinant enzyme, overview [Lower 2003]; 0.0024 µmol/min/mg (pH 6.5, 25°C, substrate: casein) [Lower 2000]
Localisation in Saccharolobus solfataricus: membrane (associated) [Lower 2002, Lower 2004]; membrane [Lower 2000]; membrane (membrane-associated) [Bischoff 1999]
Post-translational modification in Saccharolobus solfataricus: glycoprotein (the glycosylated enzyme binds to Galanthus nivalis agglutinin) [Lower 2002]; phosphoprotein (the enzyme performs autophosphorylation in vitro) [Lower 2002]; phosphoprotein (the enzyme performs autophosphorylation at Ser548, determination of sites of autophosphorylation by mass spectrometry in two areas, one immediately N terminal to the region corresponding to subdomain I of eukaryotic protein kinases, and the second N terminal to the presumed activation loop located between subdomains VII and VIII, autophosphorylation of rSsoPK2 can be uncoupled from the phosphorylation of exogenous proteins by manipulation of the temperature or mutagenic alteration of the enzyme, autophosphorylation is detected only at temperatures above 60°C, whereas phosphorylation of exogenous proteins is detectable at 37°C) [Lower 2003]; phosphoprotein (the protein kinase undergoes autophosphorylation on threonine) [Lower 2000]
Variants in Saccharolobus solfataricus: D349A (site-directed mutagenesis, inactive mutant) [Lower 2004]; D394A (site-directed mutagenesis, the mutant shows highly reduced activity compared to the wild-tpe enzyme) [Lower 2004]; K215A (site-directed mutagenesis, inactive mutant) [Lower 2004]; T151A (activity with reduced carboxymethylated lysozyme is much lower than wild-type activity. The stoichiometry of autophosphorylation is roughly half that of the unmodified protein) [Haile 2011]; T151D (activity with reduced carboxymethylated lysozyme is much lower than wild-type activity. The stoichiometry of autophosphorylation is roughly half that of the unmodified protein) [Haile 2011]
Subunits in Saccharolobus solfataricus: x * 67000, glycosylated enzyme, SDS-PAGE, x * 62000, deglycosylated enzyme, SDS-PAGE [Lower 2002]; x * 67000, glycosylated and phosphorylated PK3, SDS-PAGE [Lower 2004]; enzyme domain structure analysis [Lower 2004]; dimer (2 * 67000, SDS-PAGE) [Lower 2000]
Molecular weight in Saccharolobus solfataricus: 62000 Da (x * 67000, glycosylated enzyme, SDS-PAGE, x * 62000, deglycosylated enzyme, SDS-PAGE) [Lower 2002]; 67000 Da (x * 67000, glycosylated enzyme, SDS-PAGE, x * 62000, deglycosylated enzyme, SDS-PAGE) [Lower 2002]; 67000 Da (x * 67000, glycosylated and phosphorylated PK3, SDS-PAGE) [Lower 2004]; 67000 Da (2 * 67000, SDS-PAGE) [Lower 2000]; 125000 Da (gel filtration) [Lower 2000]
pH optimum in Saccharolobus solfataricus: 6.5 (assay at) [Lower 2002, Lower 2004, Lower 2000]
Temperature optimum in Saccharolobus solfataricus: 65 °C (assay at) [Lower 2002, Lower 2000]; 37 °C (phosophorylation of exogenous proteins) [Lower 2003]; 60 °C (above, autophosphorylation activity) [Lower 2003]; 35 °C (assay at) [Lower 2004]; 25 °C (assay at) [Lower 2000]
pI in Saccharolobus solfataricus: 5.7 (PK3, isoelectric focusing) [Lower 2004]
Cloning in Saccharolobus solfataricus: orf sso2387, DNA and amino acid sequence determination and analysis, expression in Escherichia coli strain BL21(DE3) in inclusion bodies [Lower 2003]; ORF sso0469, amino acid sequence determination and analysis, expression of wild-type and mutant enzymes in Escherichia coli [Lower 2004]
Purification in Saccharolobus solfataricus: native enzyme from membranes partially by detergent solubilization and anion exchange chromatography [Lower 2002]; native enzyme partially by detergent solublization from membranes and anion exchange chromatography [Lower 2004]; partial [Lower 2000]
Renaturation in Saccharolobus solfataricus: solubilization from inclusion bodies after recombinant expression in Escherichia coli by treatment with 5 M urea [Lower 2003]
Names used in Saccharolobus solfataricus: membrane-associated protein-serine/threonine kinase [Lower 2002, Lower 2004]; SsoPK2 [Lower 2003]; SsoPK3 [Lower 2004]; proteinserine/threonine kinase [Bischoff 1999]; SSO0433 (locus name) [Haile 2011]; SsoPK5 [Haile 2011]

References:
[Boeckmann 2003] Boeckmann, B.; Bairoch, A.; Apweiler, R.; Blatter, M.C.; Estreicher, A.; Gasteiger, E.; Martin M.J.; Michoud, K.; O'Donovan, C.; Phan, I.; Pilbout, S.; Schneider, M. The SWISS-PROT protein knowledgebase and its supplement TrEMBL (2003), Nucleic Acids Res., 31, 365-370.
[Verde 1998] Verde, F.; Wiley, D.J.; Nurse, P. Fission yeast orb6, a ser/thr protein kinase related to mammalian rho kinase and myotonic dystrophy kinase, is required for maintenance of cell polarity and coordinates cell morphogenesis with the cell cycle (1998), Proc. Natl. Acad. Sci. USA, 95, 7526-7531.
[Jin 1995] Jin, M.; Fujita, M.; Culley, B.M.; Apolinario, E.; Yamamoto, M.; Maundrell, K.; Hoffman, C.S. sck1, a high copy number suppressor of defects in the cAMP-dependent protein kinase pathway in fission yeast, encodes a protein homologous to the Saccharomyces cerevisiae SCH9 kinase (1995), Genetics, 140, 457-467.
[Wood 2002] Wood, V.; Gwilliam, R.; Rajandream, M.A.; Lyne, M.; Lyne, R.; et al. The genome sequence of Schizosaccharomyces pombe (2002), Nature, 415, 871-880.
[Petersen 2001] Petersen, J.; Paris, J.; Willer, M.; Philippe, M.; Hagan, I.M. The S. pombe aurora-related kinase Ark1 associates with mitotic structures in a stage dependent manner and is required for chromosome segregation (2001), J. Cell Sci., 114, 4371-4384.
[Matsusaka 1995] Matsusaka, T.; Hirata, D.; Yanagida, M.; Toda, T. A novel protein kinase gene ssp1+ is required for alteration of growth polarity and actin localization in fission yeast (1995), EMBO J., 14, 3325-3338.
[Feilotter 1991] Feilotter, H.; Nurse, P.; Young, P.G. Genetic and molecular analysis of cdr1/nim1 in Schizosaccharomyces pombe (1991), Genetics, 127, 309-318.
[Russell 1987] Russell, P.; Nurse, P. The mitotic inducer nim1+ functions in a regulatory network of protein kinase homologs controlling the initiation of mitosis (1987), Cell, 49, 569-576.
[Levin 1990] Levin, D.E.; Bishop, J.M. A putative protein kinase gene (kin1+) is important for growth polarity in Schizosaccharomyces pombe (1990), Proc. Natl. Acad. Sci. USA, 87, 8272-8276.
[Osaka 1997] Osaka, F.; Seino, H.; Seno, T.; Yamao, F. A ubiquitin-conjugating enzyme in fission yeast that is essential for the onset of anaphase in mitosis (1997), Mol. Cell. Biol., 17, 3388-3397.
[Furnari 1997] Furnari, B.; Rhind, N.; Russell, P. Cdc25 mitotic inducer targeted by chk1 DNA damage checkpoint kinase (1997), Science, 277, 1495-1497.
[Al-Khodairy 1994] Al-Khodairy, F.; Fotou, E.; Sheldrick, K.S.; Griffiths, D.J.; Lehmann, A.R.; Carr, A.M. Identification and characterization of new elements involved in checkpoint and feedback controls in fission yeast (1994), Mol. Biol. Cell, 5, 147-160.
[Walworth 1993] Walworth, N.; Davey, S.; Beach, D. Fission yeast chk1 protein kinase links the rad checkpoint pathway to cdc2 (1993), Nature, 363, 368-371.
[Kanoh 1998] Kanoh, J.; Russell, P. The protein kinase Cdr2, related to Nim1/Cdr1 mitotic inducer, regulates the onset of mitosis in fission yeast (1998), Mol. Biol. Cell, 9, 3321-3334.
[Breeding 1998] Breeding, C.S.; Hudson, J.; Balasubramanian, M.K.; Hemmingsen, S.M.; Young, P.G.; Gould, K.L. The cdr2(+) gene encodes a regulator of G2/M progression and cytokinesis in Schizosaccharomyces pombe (1998), Mol. Biol. Cell, 9, 3399-3415.
[Murakami 1995a] Murakami, H.; Okayama, H. A kinase from fission yeast responsible for blocking mitosis in S phase (1995), Nature, 374, 817-819.
[Kitamura 1998] Kitamura, K.; Yamashita, I. Identification of a novel casein kinase-1 homolog in fission yeast Schizosaccharomyces pombe (1998), Gene, 214, 131-137.
[Wang 1994] Wang, P.C.; Vancura, A.; Desai, A.; Carmel, G.; Kuret, J. Cytoplasmic forms of fission yeast casein kinase-1 associate primarily with the particulate fraction of the cell (1994), J. Biol. Chem., 269, 12014-12023.
[Xu 1995] Xu, R.M.; Carmel, G.; Sweet, R.M.; Kuret, J.; Cheng, X. Crystal structure of casein kinase-1, a phosphate-directed protein kinase (1995), EMBO J., 14, 1015-1023.
[Dhillon 1994] Dhillon, N.; Hoekstra, M.F. Characterization of two protein kinases from Schizosaccharomyces pombe involved in the regulation of DNA repair (1994), EMBO J., 13, 2777-2788.
[Kearney 1994] Kearney, P.H.; Ebert, M.; Kuret, J. Molecular cloning and sequence analysis of two novel fission yeast casein kinase-1 isoforms (1994), Biochem. Biophys. Res. Commun., 203, 231-236.
[Roussou 1994] Roussou, I.; Draetta, G. The Schizosaccharomyces pombe casein kinase II alpha and beta subunits: evolutionary conservation and positive role of the beta subunit (1994), Mol. Cell. Biol., 14, 576-586.
[Snell 1994] Snell, V.; Nurse, P. Genetic analysis of cell morphogenesis in fission yeast--a role for casein kinase II in the establishment of polarized growth (1994), EMBO J., 13, 2066-2074.
[Marcus 1995] Marcus, S.; Polverino, A.; Chang, E.; Robbins, D.; Cobb, M.H.; Wigler, M.H. Shk1, a homolog of the Saccharomyces cerevisiae Ste20 and mammalian p65PAK protein kinases, is a component of a Ras/Cdc42 signaling module in the fission yeast Schizosaccharomyces pombe (1995), Proc. Natl. Acad. Sci. USA, 92, 6180-6184.
[Ottilie 1995] Ottilie, S.; Miller, P.J.; Johnson, D.I.; Creasy, C.L.; Sells, M.A.; Bagrodia, S.; Forsburg, S.L.; Chernoff, J. Fission yeast pak1+ encodes a protein kinase that interacts with Cdc42p and is involved in the control of cell polarity and mating (1995), EMBO J., 14, 5908-5919.
[Yang 1998] Yang, P.; Kansra, S.; Pimental, R.A.; Gilbreth, M.; Marcus, S. Cloning and characterization of shk2, a gene encoding a novel p21-activated protein kinase from fission yeast (1998), J. Biol. Chem., 273, 18481-18489.
[Takeuchi 1993] Takeuchi, M.; Yanagida, M. A mitotic role for a novel fission yeast protein kinase dsk1 with cell cycle stage dependent phosphorylation and localization (1993), Mol. Biol. Cell, 4, 247-260.
[Alahari 1993] Alahari, S.K.; Schmidt, H.; Kaufer, N.F. The fission yeast prp4+ gene involved in pre-mRNA splicing codes for a predicted serine/threonine kinase and is essential for growth (1993), Nucleic Acids Res., 21, 4079-4083.
[Samejima 1994] Samejima, I.; Yanagida, M. Identification of cut8+ and cek1+, a novel protein kinase gene, which complement a fission yeast mutation that blocks anaphase (1994), Mol. Cell. Biol., 14, 6361-6371.
[McLeod 1986] McLeod, M.; Beach, D. Homology between the ran1+ gene of fission yeast and protein kinases (1986), EMBO J., 5, 3665-3671.
[Bernard 1998] Bernard, P.; Hardwick, K.; Javerzat, J.P. Fission yeast bub1 is a mitotic centromere protein essential for the spindle checkpoint and the preservation of correct ploidy through mitosis (1998), J. Cell. Biol., 143, 1775-1787.
[Masai 1995] Masai, H.; Miyake, T.; Arai, K. Hsk1+, a Schizosaccharomyces pombe gene related to Saccharomyces cerevisiae CDC7, is required for chromosomal replication (1995), EMBO J., 14, 3094-3104.
[Nakamura 2002] Nakamura, T.; Nakamura-Kubo, M.; Shimoda, C. Novel fission yeast Cdc7-Dbf4-like kinase complex required for the initiation and progression of meiotic second division (2002), Mol. Cell. Biol., 22, 309-320.
[Lower 2002] Lower, B.H.; Kennelly, P.J. The membrane-associated protein-serine/threonine kinase from Sulfolobus solfataricus is a glycoprotein. (2002), J. Bacteriol., 184, 2614-2619.
[Lower 2003] Lower, B.H.; Kennelly, P.J. Open reading frame sso2387 from the archaeon Sulfolobus solfataricus encodes a polypeptide with protein-serine kinase activity (2003), J. Bacteriol., 185, 3436-3445.
[Lower 2004] Lower, B.H.; Potters, M.B.; Kennelly, P.J. A phosphoprotein from the archaeon Sulfolobus solfataricus with protein-serine/threonine kinase activity (2004), J. Bacteriol., 186, 463-472.
[Lower 2000] Lower, B.H.; Bischoff, K.M.; Kennelly, P.J. The archaeon Sulfolobus solfataricus contains a membrane-associated protein kinase activity that preferentially phosphorylates threonine residues in vitro (2000), J. Bacteriol., 182, 3452-3459.
[Bischoff 1999] Bischoff, K.M.; Kennelly, P.J. In-gel assay for identifying alternative nucleotide substrates for protein kinases (1999), Anal. Biochem., 271, 199-202.
[Haile 2011] Haile, J.D.; Kennelly, P.J. The activity of an ancient atypical protein kinase is stimulated by ADP-ribose in vitro (2011), Arch. Biochem. Biophys., 511, 56-63.
[Koyano 2015a] Koyano, T.; Barnouin, K.; Snijders, A.; Kume, K.; Hirata, D.; Toda, T. Casein kinase 1gamma acts as a molecular switch for cell polarization through phosphorylation of the polarity factor Tea1 in fission yeast (2015), Genes Cells, 20, 1046-1058.
[Koyano 2015b] Koyano, T.; Barnouin, K.; Snijders, A.; Kume, K.; Hirata, D.; Toda, T. Casein kinase 1gamma acts as a molecular switch for cell polarization through phosphorylation of the polarity factor Tea1 in fission yeast (2015), Genes Cells, 20, 1046-1058 .
[Nakazawa 2019] Nakazawa, N.; Arakawa, O.; Ebe, M.; Yanagida, M. Casein kinase II-dependent phosphorylation of DNA topoisomerase II suppresses the effect of a catalytic topo II inhibitor, ICRF-193, in fission yeast (2019), J. Biol. Chem., 294, 3772-3782 .